an N(4)-{beta-D-Gal-(1->4)-beta-D-GlcNAc-(1->2)-alpha-D-Man-(1->3)-[beta-D-Gal-(1->4)-beta-D-GlcNAc-(1->2)-alpha-D-Man-(1->6)]-beta-D-Man-(1->4)-beta-D-GlcNAc-(1->4)-[alpha-L-Fuc-(1->6)]-beta-D-GlcNAc}-L-asparaginyl-[protein] + H2O = beta-D-Gal-(1->4)-beta-D-GlcNAc-(1->2)-alpha-D-Man-(1->3)-[beta-D-Gal-(1->4)-beta-D-GlcNAc-(1->2)-alpha-D-Man-(1->6)]-beta-D-Man-(1->4)-beta-D-GlcNAc + an N(4)-{alpha-L-Fuc-(1->6)-beta-D-GlcNAc}-L-asparaginyl-[protein]
Rhea reaction RHEA:84003

Participants:
- an N(4)-{beta-D-Gal-(1->4)-beta-D-GlcNAc-(1->2)-alpha-D-Man-(1->3)-[beta-D-Gal-(1->4)-beta-D-GlcNAc-(1->2)-alpha-D-Man-(1->6)]-beta-D-Man-(1->4)-beta-D-GlcNAc-(1->4)-[alpha-L-Fuc-(1->6)]-beta-D-GlcNAc}-L-asparaginyl-[protein]: GENERIC:20250; reactive part an N(4)-{beta-D-Gal-(1->4)-beta-D-GlcNAc-(1->2)-alpha-D-Man-(1->3)-[beta-D-Gal-(1->4)-beta-D-GlcNAc-(1->2)-alpha-D-Man-(1->6)]-beta-D-Man-(1->4)-beta-D-GlcNAc-(1->4)-[alpha-L-Fuc-(1->6)]-beta-D-GlcNAc}-L-Asn residue (CHEBI:233509)
- H2O [water]: CHEBI:15377; formula H2O, charge 0; SMILES O
- beta-D-Gal-(1->4)-beta-D-GlcNAc-(1->2)-alpha-D-Man-(1->3)-[beta-D-Gal-(1->4)-beta-D-GlcNAc-(1->2)-alpha-D-Man-(1->6)]-beta-D-Man-(1->4)-beta-D-GlcNAc [N-[(2R,3R,4R,5S,6R)-5-[(2S,3S,4S,5R,6R)-4-[(2S,3S,4S,5S,6R)-3-[(2S,3R,4R,5S,6R)-3-Acetamido-4-hydroxy-6-(hydroxymethyl)-5-[(2S,3R,4S,5R,6R)-3,4,5-trihydroxy-6-(hydroxymethyl)oxan-2-yl]oxyoxan-2-yl]oxy-4,5-dihydroxy-6-(hydroxymethyl)oxan-2-yl]oxy-6-[[(2S,3S,4S,5S,6R)-3-[(2S,3R,4R,5S,6R)-3-acetamido-4-hydroxy-6-(hydroxymethyl)-5-[(2S,3R,4S,5R,6R)-3,4,5-trihydroxy-6-(hydroxymethyl)oxan-2-yl]oxyoxan-2-yl]oxy-4,5-dihydroxy-6-(hydroxymethyl)oxan-2-yl]oxymethyl]-3,5-dihydroxyoxan-2-yl]oxy-2,4-dihydroxy-6-(hydroxymethyl)oxan-3-yl]acetamide]: CHEBI:150372; formula C54H91N3O41, charge 0; SMILES CC(=O)N[C@@H]1[C@@H](O)[C@H](O[C@@H]2O[C@H](CO[C@H]3O[C@H](CO)[C@@H](O)[C@H](O)[C@@H]3O[C@@H]3O[C@H](CO)[C@@H](O[C@@H]4O[C@H](CO)[C@H](O)[C@H](O)[C@H]4O)[C@H](O)[C@H]3NC(C)=O)[C@@H](O)[C@H](O[C@H]3O[C@H](CO)[C@@H](O)[C@H](O)[C@@H]3O[C@@H]3O[C@H](CO)[C@@H](O[C@@H]4O[C@H](CO)[C@H](O)[C@H](O)[C@H]4O)[C@H](O)[C@H]3NC(C)=O)[C@@H]2O)[C@@H](CO)O[C@H]1O
- an N(4)-{alpha-L-Fuc-(1->6)-beta-D-GlcNAc}-L-asparaginyl-[protein]: GENERIC:20280; reactive part an N(4)-{alpha-L-Fuc-(1->6)-beta-D-GlcNAc}-L-Asn residue (CHEBI:233547)
Reaction SMILES (left to right): *N[C@@H](CC(=O)N[C@@H]1O[C@H](CO[C@]2([H])O[C@@H](C)[C@@H](O)[C@@H](O)[C@@H]2O)[C@@H](O[C@@H]2O[C@H](CO)[C@@H](O[C@@H]3O[C@H](CO[C@H]4O[C@H](CO)[C@@H](O)[C@H](O)[C@@H]4O[C@@H]4O[C@H](CO)[C@@H](O[C@@H]5O[C@H](CO)[C@H](O)[C@H](O)[C@H]5O)[C@H](O)[C@H]4NC(C)=O)[C@@H](O)[C@H](O[C@H]4O[C@H](CO)[C@@H](O)[C@H](O)[C@@H]4O[C@@H]4O[C@H](CO)[C@@H](O[C@@H]5O[C@H](CO)[C@H](O)[C@H](O)[C@H]5O)[C@H](O)[C@H]4NC(C)=O)[C@@H]3O)[C@H](O)[C@H]2NC(C)=O)[C@H](O)[C@H]1NC(C)=O)C(*)=O.[H]O[H]>>CC(=O)N[C@@H]1[C@@H](O)[C@H](O[C@@H]2O[C@H](CO[C@H]3O[C@H](CO)[C@@H](O)[C@H](O)[C@@H]3O[C@@H]3O[C@H](CO)[C@@H](O[C@@H]4O[C@H](CO)[C@H](O)[C@H](O)[C@H]4O)[C@H](O)[C@H]3NC(C)=O)[C@@H](O)[C@H](O[C@H]3O[C@H](CO)[C@@H](O)[C@H](O)[C@@H]3O[C@@H]3O[C@H](CO)[C@@H](O[C@@H]4O[C@H](CO)[C@H](O)[C@H](O)[C@H]4O)[C@H](O)[C@H]3NC(C)=O)[C@@H]2O)[C@@H](CO)O[C@H]1O.*N[C@@H](CC(=O)N[C@@H]1O[C@H](CO[C@]2([H])O[C@@H](C)[C@@H](O)[C@@H](O)[C@@H]2O)[C@@H](O)[C@H](O)[C@H]1NC(C)=O)C(*)=O
Status: approved, chemically balanced.

Literature: PMID:29760474
